Type: synthetic organic

Targets:
- geranylgeranyl diphosphate synthase [GGPS1] (inhibitor, inhibition; pIC50 6.0; human; PMID 18800762)
- geranylgeranyl diphosphate synthase [GGPS1] (inhibitor, inhibition; pIC50 6.7; human; PMID 17208200)

Ligand: digeranyl bisphosphonate